Type: synthetic organic

Targets:
1. GluN2A [GRIN2A] (antagonist, selective; human)
2. GluN2B [GRIN2B] (antagonist, selective; human)
3. GluN2C [GRIN2C] (antagonist, selective; human)
4. GluN2D [GRIN2D] (antagonist, selective; human)

Ligand: CGP37849